OR51S1 (Homo sapiens): relations recorded in Comparative Toxicogenomics Database
This database curates links between chemicals and genes. Its gene-to-gene pairs are inferred by rule, often only because both genes are linked to the same chemical, so the cited papers may not show a direct effect.

OR51S1 is affected by CGP 52608 [PMID 28238834]; Resveratrol [PMID 23557933]; aflatoxin B1 [PMID 27153756]; benzo[a]pyrene [PMID 27901495]; cadmium atom [PMID 35301059]; valproic acid [PMID 29154799].
OR51S1 is in a complex with RORA.